Reaction: tetradecan-1-ol = tetradecane
Not balanced or not checked.

The same reaction in each source database:
- ModelSEED: n-tetradecane = 1-tetradecanol

Names: RXNQT-4200.c

Source identifiers: ModelSEED rxn37837
MetaNetX MNXR182485
